MNXR147516: 1,4-alpha-D-glucan:orthophosphate alpha-D-glucosyltransferase

Reaction: alpha-D-glucose 1-phosphate + Amylose = Starch + phosphate
Mass and charge balanced.
EC numbers: 2.4.1.1 (glycogen phosphorylase)

The same reaction in each source database:
- KEGG R02111 (1,4-alpha-D-glucan:orthophosphate alpha-D-glucosyltransferase): Starch + Orthophosphate <=> Amylose + D-Glucose 1-phosphate
